Reaction: glycine + ATP + L-serine = ADP + L Serylglycine + phosphate
Not balanced or not checked.

The same reaction in each source database:
- BiGG: ADP C10H12N5O10P2 + H+ + Phosphate + L Serylglycine C5H10N2O4 = ATP C10H12N5O13P3 + Glycine + L-Serine

Names: L amino acid ligase L serylglycine

Source identifiers: BiGG LAAL3
MetaNetX MNXR145373
